Integrated Metabolomics and Transcriptomics Reveal the Influence of Natural and Cultivation-Managed Habitats on Metabolic Divergence and Flavonoid Enrichment in Anoectochilus roxburghii
Integrated Metabolomics and Transcriptomics Reveal the Influence of Natural and Cultivation-Managed Habitats on Metabolic Divergence and Flavonoid Enrichment in Anoectochilus roxburghii. Erli Wang, et al. Metabolites. 2026 May;16(5). PMC13209090, F8

Correlation network between TFs and key structural genes involved in the flavonoid biosynthesis pathway in Anoectochilus roxburghii

Candidate Homo sapiens genes, from OCR of the figure and alias matching: ERF, COMT, CPP, TF
